Organism: Homo sapiens

Subunits
BRCA1-associated RING domain protein 1 (BARD1, UniProt Q99728), EC 6.3.2.-. Probable E3 ubiquitin-protein ligase. The BRCA1-BARD1 heterodimer specifically mediates the formation of 'Lys-6'-linked polyubiquitin chains and coordinates a diverse range of cellular pathways such as DNA damage repair, ubiquitination and transcriptional regulation to maintain genomic stability. Plays a central role in the control of the cell cycle in response to DNA damage. Acts by mediating ubiquitin E3 ligase activity that is required for its tumor suppressor function. Also forms a heterodimer with CSTF1/CSTF-50 to modulate mRNA processing and RNAP II stability by inhibiting pre-mRNA 3' cleavage.
Breast cancer type 1 susceptibility protein (BRCA1, UniProt P38398), EC 6.3.2.-. E3 ubiquitin-protein ligase that specifically mediates the formation of 'Lys-6'-linked polyubiquitin chains and plays a central role in DNA repair by facilitating cellular responses to DNA damage. It is unclear whether it also mediates the formation of other types of polyubiquitin chains. The E3 ubiquitin-protein ligase activity is required for its tumor suppressor function. The BRCA1-BARD1 heterodimer coordinates a diverse range of cellular pathways such as DNA damage repair, ubiquitination and transcriptional regulation to maintain genomic stability. Regulates centrosomal microtubule nucleation. Required for normal cell cycle progression from G2 to mitosis. Required for appropriate cell cycle arrests after ionizing irradiation in both the S-phase and the G2 phase of the cell cycle. Involved in transcriptional regulation of P21 in response to DNA damage. Required for FANCD2 targeting to sites of DNA damage. May function as a transcriptional regulator. Inhibits lipid synthesis by binding to inactive phosphorylated ACACA and preventing its dephosphorylation. Contributes to homologous recombination repair (HRR) via its direct interaction with PALB2, fine-tunes recombinational repair partly through its modulatory role in the PALB2-dependent loading of BRCA2-RAD51 repair machinery at DNA breaks. Component of the BRCA1-RBBP8 complex which regulates CHEK1 activation and controls cell cycle G2/M checkpoints on DNA damage via BRCA1-mediated ubiquitination of RBBP8.
DNA endonuclease RBBP8 (RBBP8, UniProt Q99708), EC 3.1.-.-. Endonuclease that cooperates with the MRE11-RAD50-NBN (MRN) complex in processing meiotic and mitotic double-strand breaks (DSBs) by ensuring both resection and intrachromosomal association of the broken ends. Functions downstream of the MRN complex and ATM, promotes ATR activation and its recruitment to DSBs in the S/G2 phase facilitating the generation of ssDNA. Component of the BRCA1-RBBP8 complex that regulates CHEK1 activation and controls cell cycle G2/M checkpoints on DNA damage. Promotes microhomology-mediated alternative end joining (A-NHEJ) during class-switch recombination and plays an essential role in chromosomal translocations.
BRCA1-A complex subunit RAP80 (UIMC1, UniProt Q96RL1). Ubiquitin-binding protein that specifically recognizes and binds 'Lys-63'-linked ubiquitin. Plays a central role in the BRCA1-A complex by specifically binding 'Lys-63'-linked ubiquitinated histones H2A and H2AX at DNA lesions sites, leading to target the BRCA1-BARD1 heterodimer to sites of DNA damage at double-strand breaks (DSBs). The BRCA1-A complex also possesses deubiquitinase activity that specifically removes 'Lys-63'-linked ubiquitin on histones H2A and H2AX. Also weakly binds monoubiquitin but with much less affinity than 'Lys-63'-linked ubiquitin. May interact with monoubiquitinated histones H2A and H2B; the relevance of such results is however unclear in vivo. Does not bind Lys-48'-linked ubiquitin. May indirectly act as a transcriptional repressor by inhibiting the interaction of NR6A1 with the corepressor NCOR1.

Enzyme or complex: BRCA1 C complex